Relations of Homo sapiens HEXD in Comparative Toxicogenomics Database, through Pathway Commons
Gene-to-gene relations here were derived automatically, often by joining two papers through a shared chemical. They need not mean that one gene acts on the other.

HEXD has its expression controlled by NOG [PMID 27188386].
HEXD is affected by 17beta-estradiol [PMID 23019147, 31614463]; acrylamide [PMID 32763439]; aflatoxin B1 [PMID 30157460]; atrazine [PMID 22378314]; bisphenol A [PMID 31601247]; bortezomib [PMID 20977926]; copper(II) sulfate [PMID 19549813]; dorsomorphin [PMID 27188386]; genistein [PMID 23019147]; iron dichloride [PMID 35984750]; perfluorohexanesulfonic acid [PMID 25812627]; perfluorononanoic acid [PMID 25812627]; perfluorooctane-1-sulfonic acid [PMID 25812627]; perfluorooctanoic acid [PMID 25812627]; phenylmercury acetate [PMID 27188386]; sunitinib [PMID 31533062]; temozolomide [PMID 31758290]; valproic acid [PMID 25979313, 29154799].